A KEGG ortholog group

Reactions catalysed
D-Glyceraldehyde 3-phosphate + NADP+ + H2O <=> 3-Phospho-D-glycerate + NADPH + H+ (R01058)

Pathways
Glycolysis / Gluconeogenesis (map00010)
Pentose phosphate pathway (map00030)
Metabolic pathways (map01100)
Microbial metabolism in diverse environments (map01120)
Carbon metabolism (map01200)

Functional classification
Enzymes > 1. Oxidoreductases > 1.2  Acting on the aldehyde or oxo group of donors > 1.2.1  With NAD+ or NADP+ as acceptor > 1.2.1.9  this ortholog

This ortholog is glyceraldehyde-3-phosphate dehydrogenase (NADP+).
KEGG ortholog K00131
Symbol: gapN
EC: 1.2.1.9

Genes in model organisms
Arabidopsis thaliana (thale cress): ALDH11A3
Oryza sativa japonica (Japanese rice): 4345685
Pseudomonas aeruginosa PAO1: PA2323

Cross-references
COG: COG1012
GO: 0008886

References
Rius SP et al. Characterization of an Arabidopsis thaliana mutant lacking a cytosolic non-phosphorylating glyceraldehyde-3-phosphate dehydrogenase. Plant Mol Biol 61:945-57 (2006) doi:10.1007/s11103-006-0060-5
